Protein: Mtor (mechanistic target of rapamycin kinase)
Species: Mus musculus
Database: PhosphoSitePlus regulatory sites
Protein type: Autophagy; EC 2.7.11.1; KINASE; Kinase, protein; Motility/polarity/chemotaxis; Protein kinase, Ser/Thr (non-receptor); Protein kinase, atypical
UniProt: Q9JLN9

Modified sites with a known effect (4):
- S1261 phosphorylation: PMKKLHVsTINLQKA | function: phosphorylation | process: cell growth, induced; signaling pathway regulation | note: induces phosphorylation of itself and of substrate, mTORC1 signaling | PMID 19487463
- S2159 phosphorylation: RIQSIAPsLQVITSK | function: phosphorylation; enzymatic activity, induced | process: signaling pathway regulation | note: induces AKT phosphorylation and mTORC2 and 1 signaling | PMID 34245780
- S2448 phosphorylation: RSRTRTDsYSAGQSV | function: intracellular localization; phosphorylation; enzymatic activity, induced | process: cell cycle regulation; carcinogenesis, induced; cell motility, induced; transcription, induced; signaling pathway regulation; neural plasticity; autophagy, induced; cell growth, induced; cell differentiation, induced; apoptosis, inhibited; autophagy, inhibited; translation, induced | note: mTOR signalling pathway | PMID 14559816; 18851840; 19138937; 21550972; 24577082; 32071086; 33100904; 33637094; 34695513; 35210408; 35696363; 35857844; 36012713; 36310322; 36741386; 37590136; 38182004
- S2481 phosphorylation: TVPESIHsFIGDGLV | function: acetylation; intracellular localization; phosphorylation; enzymatic activity, induced | note: decreases acetylation of HSP90 by increasing HDAC6 expression, thereby affecting Cx43 localization; induces HDAC6 phosphorylation | PMID 20022946; 33547375
